Automatic matches of the figure's words to Homo sapiens gene names (unchecked): ATM, FANCM, FAP

Caption: FA signaling is composed of all signaling transductions involving one or more FA proteins. Within the FA signaling, the FA proteins (FANCA, B, C, E, F, G, L, M, T and possibly I) along with FAAPs (FAAP 20/24/100 and MHF1/2) and others, assure the activity of ubiquitin E3 ligase for the monoubiquitination of FANCD2 and FANCI. Monoubiquitinated FANCD2 and FANCI, in turn, orchestrate the downstream players, including the rest of FA proteins and other non-FA proteins to repair DNA damage via mechanisms of BER, NER, TLS, HR and NHEJ to maintain genome stability. In addition, USP1 can deubiquitinate FANCD2/I, thereby inactivating the FA-BRCA pathway. Most importantly, ATM, ATR and HHR6, together with others known (FANCM and FAAPs) or yet to identify, can act as the upstream regulators for the well-executed checkpoint responses upon DNA damage or replicative stresses. Red arrowheads indicate the canonical FA pathway. FANCM-centered sensing (upstream), possibly including FANCW modulation of RPA functions, would be a typical example in FA signaling to show pathway-independent roles.
Paper: Fanconi Anemia Signaling and Cancer. Manoj Nepal, et al. Trends Cancer. ;3(12):840-856. PMC5819365, F1
Pathway figure: Fanconi Anemia Signaling and Cancer
